(Gal)2 (GlcA)1 (GlcNAc)1 (Xyl)1 (Ser)1
KEGG glycan G00162

## Properties
* Mass: 835.7 (Ser)
* Composition: (Gal)2 (GlcA)1 (GlcNAc)1 (Xyl)1 (Ser)1

## Pathways
* Glycosaminoglycan biosynthesis - heparan sulfate / heparin (map00534)
* Metabolic pathways (map01100)

## Modules
* Glycosaminoglycan biosynthesis, heparan sulfate backbone (M00059)

## Comment
* Same as: C15656

## Cross-references
* GlyTouCan: G13581JW
* JCGGDB: JCGG-STR007929
